Candidate Homo sapiens genes, from OCR of the figure and alias matching: GRP, PDIA2, ERP44, DERL1

Caption: TFM-C-induced alteration to IL-12p40 chaperone interactions. (A) Under normal circumstances the IL-12 family subunit p40 has been shown to interact with CRT, PDI, GR94, GRP78 [*inferred from ability of bacterial HSP70 DnaK to assemble IL-12p40 into IL-12p80 ()] and ERp44. (B) TFM-C results in increased IL-12p40 ERQC capture by CRT and blocks association with ERp44. Modulation of PDI, GRP94 and GRP78 levels are as yet unknown. TFM-C induces IL-12p40 degradation via drug-dependent association with HERP and putatively the rest of the ERAD retrotranslocation proteasomal pathway ().
Paper: The endoplasmic reticulum protein folding factory and its chaperones: new targets for drug discovery?. Martin McLaughlin, et al. Br J Pharmacol. 2011 Jan;162(2):328-345. PMC3031055, F3
Pathway figure: TFM-C-induced alteration to IL-12p40 chaperone interactions
